Spry1 (sprouty RTK signaling antagonist 1)
Mus musculus, PhosphoSitePlus regulatory sites

Protein type: Adaptor/scaffold; Inhibitor; Motility/polarity/chemotaxis
UniProt: Q9QXV9

Modified sites with a known effect (1):
- Y53 phosphorylation: AIRGSNEyTEGPSVA | function: activity, induced | process: signaling pathway regulation | PMID 22508938
